MNXR97867: Enoyl-[acyl-carrier-protein] reductase (NADH) (C8:0 forming)(mitochondrial)

Reaction: NADH (MNXM10) + Trans-Oct-2-enoyl-[acyl-carrier protein] (MNXM728588) = NAD(+) (MNXM8) + Octanoyl-ACP (n-C8:0ACP) (MNXM90185)
Not balanced or not checked.
EC numbers: 2.3.1.-

The same reaction in each source database:
- BiGG EAR80_m (Enoyl-[acyl-carrier-protein] reductase (NADH) (C8:0 forming)(mitochondrial)): Nicotinamide adenine dinucleotide + Octanoyl-ACP (n-C8:0ACP) = H+ + Nicotinamide adenine dinucleotide - reduced + Trans-Oct-2-enoyl-[acyl-carrier protein]
- BiGG EAR80x (Enoyl-[acyl-carrier-protein] reductase (NADH) (n-C8:0)): Nicotinamide adenine dinucleotide + Octanoyl-ACP (n-C8:0ACP) = H+ + Nicotinamide adenine dinucleotide - reduced + Trans-Oct-2-enoyl-[acyl-carrier protein]
- BiGG EAR80x_1 (Enoyl-[acyl-carrier-protein] reductase (NADH) (n-C8:0)): Nicotinamide adenine dinucleotide + Octanoyl-ACP (n-C8:0ACP) = H+ + Nicotinamide adenine dinucleotide - reduced + Trans-Oct-2-enoyl-[acyl-carrier protein]
